A KEGG ortholog group

[Reactions catalysed]
* (S)-Allantoin + H2O <=> Allantoate (R02425)

[Pathways]
* Purine metabolism (map00230)
* Metabolic pathways (map01100)
* Microbial metabolism in diverse environments (map01120)

[Modules]
* Purine degradation, xanthine => urea (M00546)

[Functional classification]
* Enzymes > 3. Hydrolases > 3.5  Acting on carbon-nitrogen bonds, other than peptide bonds > 3.5.2  In cyclic amides > 3.5.2.5  this ortholog

Name of this ortholog: allantoinase
KEGG ortholog K01466
Symbol: allB
EC: 3.5.2.5

[Genes in model organisms]
* Drosophila melanogaster (fruit fly): CG6106
* Saccharomyces cerevisiae (budding yeast): DAL1
* Arabidopsis thaliana (thale cress): ALN
* Escherichia coli K-12 MG1655: allB
* Bacillus subtilis subsp. subtilis 168: pucH
* Danio rerio (zebrafish): zgc:103559
* Oryza sativa japonica (Japanese rice): ALN

[Cross-references]
* COG: COG0044
* GO: 0004038

[References]
* Cusa E et al. Genetic analysis of a chromosomal region containing genes required for assimilation of allantoin nitrogen and linked glyoxylate metabolism in Escherichia coli. J Bacteriol 181:7479-84 (1999) doi:10.1128/JB.181.24.7479-7484.1999
